Industrial Waste
Electrophorus electricus, Comparative Toxicogenomics Database, MeSH D007220

Industrial Waste results in decreased activity of protein:
- ACHE (PMID 22115844)
